Proteins that act on one lipid class (a kind of Ceramide), from SwissLipids.
SMILES: CCCCCCCCCCCCCCCC[C@@H](O)[C@@H](O)[C@H](CO)NC([*])=O

Proteins acting on it or on its members in Saccharomyces cerevisiae (strain ATCC 204508 / S288c) (Baker's yeast): SUR2 (Sphingolipid C4-hydroxylase SUR2)

Name of this entry: Ceramide (t20:0).